ModelSEED model template for human. Each reaction is followed by the functional roles that bring it into a model.

H2O + Glycine + 2 Cytochrome c3+ <=> NH3 + Glyoxalate + 2 Cytochrome c2+ (rxn00267; conditional)
Glyoxalate + L-Serine <=> Glycine + Hydroxypyruvate (rxn00424; conditional)
Pyruvate + L-Serine <=> L-Alanine + Hydroxypyruvate (rxn00422; conditional)
  requires: L-alanine:glyoxylate aminotransferase (EC 2.6.1.44) AND Serine--pyruvate aminotransferase (EC 2.6.1.51)
NAD + Glycerate <=> NADH + H+ + Hydroxypyruvate (rxn01011; conditional)
  requires: Hydroxypyruvate reductase, putative (EC 1.1.1.81) OR Hydroxypyruvate reductase (EC 1.1.1.81) OR glyoxylate reductase (EC 1.1.1.26) OR glycerate dehydrogenase (EC 1.1.1.29) OR hydroxypyruvate reductase (EC 1.1.1.81)
NADP + Glycerate <=> NADPH + H+ + Hydroxypyruvate (rxn01013; conditional)
  requires: Hydroxypyruvate reductase, putative (EC 1.1.1.81) OR Hydroxypyruvate reductase (EC 1.1.1.81) OR glyoxylate reductase (NADP+) (EC 1.1.1.79) OR hydroxypyruvate reductase (EC 1.1.1.81)
H2O + O2 + Glycine => NH3 + H2O2 + Glyoxalate (rxn00269; conditional)
  requires: Glycine oxidase ThiO (EC 1.4.3.19)
2-Oxoglutarate + Glycine <=> L-Glutamate + Glyoxalate (rxn00275; conditional)
L-Glutamate + L-Aspartate4-semialdehyde <=> 2-Oxoglutarate + L-2,4-Diaminobutyrate (rxn04786; conditional)
2-Oxoglutarate + phosphoserine <=> L-Glutamate + 3-Phosphonooxypyruvate (rxn02914; conditional)
  requires: Phosphoserine aminotransferase (EC 2.6.1.52) OR Phosphoserine aminotransferase, putative (EC 2.6.1.52)
NAD + 3-Phosphoglycerate <=> NADH + H+ + 3-Phosphonooxypyruvate (rxn01101; conditional)
  requires: D-3-phosphoglycerate dehydrogenase (EC 1.1.1.95) OR phosphoglycerate dehydrogenase (EC 1.1.1.95)
S-Adenosyl-L-methionine + Glycine <=> S-Adenosyl-homocysteine + H+ + Sarcosine (rxn00270; conditional)
H2O + O2 + Sarcosine => H2O2 + Glycine + Formaldehyde (rxn00433; conditional)
  requires: Sarcosine oxidase beta subunit (EC 1.5.3.1) AND Sarcosine oxidase alpha subunit (EC 1.5.3.1)
Acetyl-CoA + Glycine <=> CoA + L-2-Amino-acetoacetate (rxn00274; conditional)
  requires: 2-amino-3-ketobutyrate coenzyme A ligase (EC 2.3.1.29)
NAD + L-Threonine <=> NADH + H+ + L-2-Amino-acetoacetate (rxn01068; conditional)
  requires: L-threonine 3-dehydrogenase (EC 1.1.1.103)
Glycine + L-Arginine <=> Ornithine + Glycocyamine (rxn00404; conditional)
H2O + phosphoserine => Phosphate + L-Serine (rxn00420; conditional)
  requires: Phosphoserine phosphatase rsbX (EC 3.1.3.3) OR Phosphoserine phosphatase (EC 3.1.3.3)
L-Serine => NH3 + Pyruvate (rxn00165; conditional)
  requires: L-serine dehydratase 1 (EC 4.3.1.17) OR L-serine dehydratase (EC 4.3.1.17) OR (L-serine dehydratase, beta subunit (EC 4.3.1.17) AND L-serine dehydratase, alpha subunit (EC 4.3.1.17))
Glycine + H+ + Succinyl-CoA => CoA + CO2 + 5-Aminolevulinate (rxn00599; conditional)
  requires: 5-aminolevulinate synthase (EC 2.3.1.37)
H2O + Cystathionine => NH3 + L-Cysteine + 2-Oxobutyrate (rxn00742; conditional)
  requires: Cystathionine gamma-lyase (EC 4.4.1.1)
L-Serine + H+ + H2S <=> H2O + L-Cysteine (rxn05909; conditional)
  requires: cystathionine beta-synthase (EC 4.2.1.22)
H2O + L-Cystathionine => NH3 + L-Cysteine + 2-Oxobutyrate (rxn30633; gapfilling)
O2 + Choline => H2O2 + Betaine aldehyde (rxn00752; conditional)
  requires: choline oxidase (EC 1.1.3.17)
H2O + NAD + Betaine aldehyde => NADH + 2 H+ + BET (rxn01867; conditional)
  requires: Betaine aldehyde dehydrogenase (EC 1.2.1.8)
Homocysteine + BET => L-Methionine + Dimethylglycine (rxn02028; conditional)
  requires: Betaine--homocysteine S-methyltransferase (EC 2.1.1.5)
H2O + Creatine <=> Urea + Sarcosine (rxn01142; conditional)
ATP + L-Homoserine <=> ADP + H+ + O-Phospho-L-homoserine (rxn01300; conditional)
  requires: Homoserine kinase (EC 2.7.1.39)
H2O + O-Phospho-L-homoserine => Phosphate + L-Threonine (rxn01069; conditional)
  requires: Threonine synthase (EC 4.2.3.1)
L-Threonine <=> Glycine + Acetaldehyde (rxn00541; conditional)
  requires: Low-specificity L-threonine aldolase (EC 4.1.2.5)
L-Allothreonine <=> Glycine + Acetaldehyde (rxn04142; conditional)
NAD + L-Homoserine <=> NADH + H+ + L-Aspartate4-semialdehyde (rxn01301; conditional)
  requires: Homoserine dehydrogenase (EC 1.1.1.3) OR homoserine dehydrogenase (EC 1.1.1.3)
NADPH + H+ + 4-Phospho-L-aspartate => NADP + Phosphate + L-Aspartate4-semialdehyde (rxn01643; conditional)
  requires: Aspartate-semialdehyde dehydrogenase (EC 1.2.1.11) OR aspartate-semialdehyde dehydrogenase (EC 1.2.1.11)
ATP + L-Aspartate <=> ADP + 4-Phospho-L-aspartate (rxn00337; conditional)
  requires: Aspartokinase (EC 2.7.2.4)
NADP + L-Homoserine <=> NADPH + H+ + L-Aspartate4-semialdehyde (rxn01302; conditional)
  requires: Homoserine dehydrogenase (EC 1.1.1.3) OR homoserine dehydrogenase (EC 1.1.1.3)
H2O + NAD + L-Aspartate4-semialdehyde <=> NADH + L-Aspartate + 2 H+ (rxn16646; gapfilling)
S-Adenosyl-L-methionine + Glycocyamine <=> S-Adenosyl-homocysteine + H+ + Creatine (rxn01373; conditional)
NAD + 1-Aminopropan-2-ol <=> NADH + H+ + Aminoacetone (rxn02667; conditional)
  requires: (R)-aminopropanol dehydrogenase (EC 1.1.1.75)
H2O + O2 + Aminoacetone => NH3 + H2O2 + 2-Oxopropanal (rxn01833; conditional)
  requires: Amiloride-sensitive amine oxidase [copper-containing] precursor (EC 1.4.3.21) OR Monoamine oxidase (1.4.3.4) OR monoamine oxidase (EC 1.4.3.4)
N-gamma-Acetyldiaminobutyrate <=> H2O + Ectoine (rxn04788; conditional)
Acetyl-CoA + L-2,4-Diaminobutyrate <=> CoA + H+ + N-gamma-Acetyldiaminobutyrate (rxn04787; conditional)
NAD + Choline <=> NADH + H+ + Betaine aldehyde (rxn10770; conditional)
  requires: Choline dehydrogenase (EC 1.1.99.1) OR alcohol dehydrogenase (EC 1.1.1.1)
H2O + NADP + Betaine aldehyde => NADPH + 2 H+ + BET (rxn01868; conditional)
  requires: Betaine aldehyde dehydrogenase (EC 1.2.1.8)
NADP + Choline <=> NADPH + H+ + Betaine aldehyde (rxn12191; conditional)
  requires: alcohol dehydrogenase (EC 1.1.1.1)
H2O + O2 + Betaine aldehyde <=> H2O2 + H+ + BET (rxn11743; conditional)
  requires: choline oxidase (EC 1.1.3.17)
H2O + Ectoine => N-alpha-Acetyl-L-2,4-diaminobutyrate (rxn16641; gapfilling)
H2O + N-alpha-Acetyl-L-2,4-diaminobutyrate <=> Acetate + L-2,4-Diaminobutyrate (rxn16642; gapfilling)
H+ + L-2,4-Diaminobutyrate <=> CO2 + 1,3-Propanediamine (rxn07465; conditional)
D-Serine => NH3 + Pyruvate (rxn00166; conditional)
  requires: D-serine dehydratase (EC 4.3.1.18) OR D-serine ammonia-lyase (EC 4.3.1.18)
L-Serine <=> D-Serine (rxn00425; conditional)
D-Serine + D-Arginine => D-Ornithine + D-Lombricine (rxn15372; gapfilling)
ATP + D-Lombricine <=> ADP + H+ + N-Phospho-D-lombricine (rxn02620; conditional)
H2O + Glycine + 5-10-Methylenetetrahydrofolate <=> L-Serine + Tetrahydrofolate (rxn00692; conditional)
  requires: Serine hydroxymethyltransferase (EC 2.1.2.1)
Tetrahydrofolate + S-Aminomethyldihydrolipoylprotein => NH3 + 5-10-Methylenetetrahydrofolate + Dihydrolipolprotein (rxn06600; conditional)
  requires: Glycine cleavage system H protein AND Aminomethyltransferase (glycine cleavage system T protein) (EC 2.1.2.10)
NAD + Dihydrolipolprotein <=> NADH + H+ + Lipoylprotein (rxn06493; conditional)
  requires: Dihydrolipoamide dehydrogenase (EC 1.8.1.4) OR (Glycine dehydrogenase [decarboxylating] (glycine cleavage system P protein) (EC 1.4.4.2) AND Glycine cleavage system H protein) OR (Glycine dehydrogenase [decarboxylating] (glycine cleavage system P2 protein) (EC 1.4.4.2) AND Glycine dehydrogenase [decarboxylating] (glycine cleavage system P1 protein) (EC 1.4.4.2) AND Glycine cleavage system H protein)
Glycine + H+ + Lipoylprotein => CO2 + S-Aminomethyldihydrolipoylprotein (rxn06377; conditional)
  requires: Glycine dehydrogenase [decarboxylating] (glycine cleavage system P protein) (EC 1.4.4.2) OR Glycine dehydrogenase [decarboxylating] (glycine cleavage system P2 protein) (EC 1.4.4.2) OR Glycine dehydrogenase [decarboxylating] (glycine cleavage system P1 protein) (EC 1.4.4.2)
L-Threonine => NH3 + 2-Oxobutyrate (rxn00737; conditional)
  requires: Threonine dehydratase, catabolic (EC 4.3.1.19) OR Threonine dehydratase biosynthetic (EC 4.3.1.19) OR Threonine dehydratase (EC 4.3.1.19) OR L-serine dehydratase 1 (EC 4.3.1.17)
H2O + 3-Phosphoglycerate <=> Phosphate + Glycerate (rxn01099; conditional)
ATP + Glycerate <=> ADP + H+ + 3-Phosphoglycerate (rxn01102; conditional)
  requires: D-glycerate 2-kinase (EC 2.7.1.-) OR Glycerate kinase (EC 2.7.1.31)
2-Phospho-D-glycerate <=> 3-Phosphoglycerate (rxn01106; conditional)
  requires: Phosphoglycerate mutase (EC 5.4.2.1) OR 2,3-bisphosphoglycerate-independent phosphoglycerate mutase (EC 5.4.2.1) OR 2,3-bisphosphoglycerate-independent phosphoglycerate mutase, archaeal type (EC 5.4.2.1)
O2 + 2-Oxoglutarate + Ectoine <=> CO2 + Succinate + 5-Hydroxyectoine (rxn07840; conditional)
ATP + Glycerate <=> ADP + H+ + 2-Phospho-D-glycerate (rxn08647; conditional)
L-Serine + Homocysteine <=> H2O + L-Cystathionine (rxn15167; gapfilling)

Name of this pathway: Glycine, serine and threonine metabolism